One subsystem of iACB23LX: Novel high-quality model of A. baumannii ATCC 17978 (BioModels MODEL2309120001), a genome-scale metabolic model of Acinetobacter baumannii ATCC 17978: 7 reactions and 5 genes.

1. Ketoglutarate semialdehyde dehydrogenase
   2 5 Dioxopentanoate + H2O + NADP+ <=> 2-Oxoglutarate + 2 H+ + NADPH  (cytosol)
   Genes: YP_001084134.1 or YP_001084864.1
   KEGG R00264

2. UTP-glucose-1-phosphate uridylyltransferase (irreversible), EC 2.7.7.64, 2.7.7.9
   D-Glucose 1-phosphate + H+ + UTP => Diphosphate + UDPglucose  (cytosol)
   Genes: YP_001083159.1
   Rhea 19889, 19890; KEGG R00289; MetaNetX MNXR143121

3. UDPglucose 6-dehydrogenase, EC 1.1.1.22
   H2O + 2 NAD+ + UDPglucose => UDP-D-glucuronate + 3 H+ + 2 NADH  (cytosol)
   Genes: YP_001083160.1
   Rhea 23596, 23597; KEGG R00286; MetaNetX MNXR141783

4. 3-keto-L-gulonate 6-phosphate decarboxylase, EC 4.1.1.85
   3-keto-L-gulonate-6-phosphate + H+ => CO2 + L-Xylulose 5-phosphate  (cytosol)
   Rhea 14353, 14354; KEGG R07125; MetaNetX MNXR100935

5. L-xylulose 5-phosphate 3-epimerase, EC 5.-.-.-, 5.1.3.22
   L-Xylulose 5-phosphate => L-Ribulose 5-phosphate  (cytosol)
   Rhea 18497, 18498; KEGG R03244; MetaNetX MNXR105224

6. L-ribulose-phosphate 4-epimerase, EC 5.1.3.4
   L-Ribulose 5-phosphate <=> D-Xylulose 5-phosphate  (cytosol)
   Rhea 22368, 22369; KEGG R05850; MetaNetX MNXR103434

7. Ribulose 5-phosphate 3-epimerase, EC 5.1.3.1
   D-Ribulose 5-phosphate <=> D-Xylulose 5-phosphate  (cytosol)
   Genes: YP_001083751.1
   Rhea 13677, 13678; KEGG R01529; MetaNetX MNXR104083

Genes: YP_001084134.1, YP_001084864.1, YP_001083159.1, YP_001083751.1, YP_001083160.1

Subsystem: Pentose and glucuronate interconversions